IGHV1-69 (immunoglobulin heavy variable 1-69)
Signalling relations curated in SPIKE. Organism: Homo sapiens.

- Upstream: ARID3A regulates (effect not stated) IGHV1-69 by transcription regulation [Goebel 2002, PMID 12193717]